Possible Homo sapiens genes, matched automatically to the figure's text: MYD88, TLR7, TLR8, TLR9, IRF5, NOD2, NOD1, TASL

Caption: In cell types not expressing TASL, PHT1 uses the proton motive force for the transport of oligopeptides and other ligands from the lumen of the endolysosome to the cytosol, thereby regulating endosomal pH but also enabling NOD1/2 complex formation leading to NF-κB activation. In endolysosomal TLR signaling, PHT1 has a transport activity-independent function. PHT1 acts as a receptor for the engagement of TASL. Once the complex is formed, the adaptor protein TASL can be phosphorylated by the IKKβ kinase and in turn can recruit and activate IRF5 and subsequently promote the production of type I IFN genes. TASL can only recognize the inward-open conformation of PHT1. If the transporter is locked in the outward-open conformation, the signaling pathway will be inhibited.
Paper: Molecular basis of TASL recruitment by the peptide/histidine transporter 1, PHT1. Tânia F. Custódio, et al. Nat Commun. 2023;14(NA):5696. PMC10502012, F5
Pathway figure: Proposed mechanism for PHT1 mode of action
